Transcription factor: SREBF2 (sterol regulatory element binding transcription factor 2)
Species: Homo sapiens
Database: TRRUST v2
Content: regulatory links found by sentence-based text mining and checked by hand

Activated targets (7):
- NPC1L1 (NPC1 like intracellular cholesterol transporter 1): PMID 21123766, 20460578, 21527728
- LDLR (low density lipoprotein receptor): PMID 16697011, 17448444, 21123766, 22153697
- PON1 (paraoxonase 1): PMID 20728021
- PON2 (paraoxonase 2): PMID 19497963
- PCSK9 (proprotein convertase subtilisin/kexin type 9): PMID 17448444, 17921436, 21123766, 22288532
- HMGCR (3-hydroxy-3-methylglutaryl-CoA reductase): PMID 17448444, 19288057
- ACOT7 (acyl-CoA thioesterase 7): PMID 16335799

Repressed targets (6):
- ABCA1 (ATP binding cassette subfamily A member 1): PMID 15922656, 16901265
- ABCG5 (ATP binding cassette subfamily G member 5): PMID 21123766
- ABCG8 (ATP binding cassette subfamily G member 8): PMID 21123766
- HNF4A (hepatocyte nuclear factor 4 alpha): PMID 19179483
- LRP1 (LDL receptor related protein 1): PMID 16697011, 20980003
- MTTP (microsomal triglyceride transfer protein): PMID 10455139

Targets, direction not stated (7):
- FDPS (farnesyl diphosphate synthase): PMID 20450493
- FABP6 (fatty acid binding protein 6): PMID 11684682
- FAS (Fas cell surface death receptor): PMID 9300785
- LIPC (lipase C, hepatic type): PMID 15721010
- PPARG (peroxisome proliferator activated receptor gamma): PMID 10409739
- PRSS8 (serine protease 8): PMID 16806080
- FDFT1 (farnesyl-diphosphate farnesyltransferase 1): PMID 11008488, 11111077
